Minocycline
Mus musculus, Comparative Toxicogenomics Database, MeSH D008911

Minocycline results in decreased secretion of protein:
- Aifm1, Cycs, Diablo (PMID 12930891)

Minocycline results in decreased activity of protein:
- Casp1, Casp3, Casp9 (PMID 12930891)

Minocycline results in increased phosphorylation of protein:
- Mapk1, Mapk3 (PMID 36682417)

Minocycline results in decreased expression of protein:
- Aif1 (PMID 36682417)

Minocycline affects the expression of protein:
- Rela (PMID 17898303)

Interactions in context:
- Minocycline affects the reaction [GPX1 protein affects the expression of AIF1 protein] (PMID 36682417)
- Minocycline inhibits the reaction [Methamphetamine results in increased expression of AIF1 protein] (PMID 32916201)
- Minocycline inhibits the reaction [Morphine results in increased expression of AIF1 protein] (PMID 37394652)
- Minocycline inhibits the reaction [Kainic Acid results in increased localization of AIFM1 protein] (PMID 16469440)
- Minocycline inhibits the reaction [APP gene mutant form results in increased phosphorylation of EIF2S1 protein] (PMID 17406652)
- Minocycline inhibits the reaction [[Maneb co-treated with Paraquat] results in decreased expression of ATP5F1A protein] (PMID 23562983)
- Minocycline inhibits the reaction [Rotenone results in increased expression of BAX protein] (PMID 33402167)
- Minocycline inhibits the reaction [Rotenone results in decreased expression of BCL2L1 protein] (PMID 33402167)
- Minocycline results in decreased activity of and results in decreased cleavage of BID protein (PMID 12930891)
- Minocycline inhibits the reaction [T-2 Toxin results in increased expression of BTG2 mRNA] (PMID 39147216)
- Minocycline inhibits the reaction [T-2 Toxin results in increased expression of BTG2 protein] (PMID 39147216)
- Minocycline inhibits the reaction [Kainic Acid results in increased activity of CASP3 protein] (PMID 16469440)
- Minocycline inhibits the reaction [Morphine results in increased cleavage of CASP3 protein] (PMID 37394652)
- Minocycline inhibits the reaction [Rotenone results in increased cleavage of CASP3 protein] (PMID 33402167)
- Minocycline results in decreased activity of and results in decreased cleavage of CASP3 protein (PMID 15564845)
- Minocycline inhibits the reaction [lead acetate results in increased secretion of CCL2 protein] (PMID 24530660)
- Minocycline inhibits the reaction [[sodium arsenite results in increased abundance of Arsenic] which results in increased secretion of CCL3 protein] (PMID 35351628)
- Minocycline inhibits the reaction [[sodium arsenite results in increased abundance of Arsenic] which results in increased secretion of CCL5 protein] (PMID 35351628)
- Minocycline affects the reaction [[sodium arsenite results in increased abundance of Arsenic] which results in increased expression of CD68 protein] (PMID 35351628)
- Minocycline inhibits the reaction [[sodium arsenite results in increased abundance of Arsenic] which results in increased expression of CD68 mRNA] (PMID 35351628)
- Minocycline promotes the reaction [Lipopolysaccharides results in increased expression of CHIL3 mRNA] (PMID 22024136)
- Minocycline inhibits the reaction [[Maneb co-treated with Paraquat] results in decreased expression of COX5A protein] (PMID 23562983)
- Minocycline inhibits the reaction [Kainic Acid results in increased localization of CYCS protein] (PMID 16469440)
- Minocycline inhibits the reaction [Rotenone results in decreased expression of DLG1 protein] (PMID 33402167)
- Minocycline affects the reaction [[sodium arsenite results in increased abundance of Arsenic] which results in decreased expression of DLG4 protein] (PMID 35351628)
- Minocycline inhibits the reaction [[Maneb co-treated with Paraquat] results in increased expression of DLST protein] (PMID 23562983)
- Minocycline inhibits the reaction [1-Methyl-4-phenyl-1,2,3,6-tetrahydropyridine results in increased expression of ENO1 protein] (PMID 23562983)
- Minocycline inhibits the reaction [[Maneb co-treated with Paraquat] results in increased expression of ENO1 protein] (PMID 23562983)
- Minocycline inhibits the reaction [FMR1 gene mutant form results in increased expression of and results in increased activity of MMP9 protein] (PMID 18835858)
- Minocycline inhibits the reaction [Rotenone results in increased expression of GFAP protein] (PMID 33402167)
- Minocycline affects the reaction [GPX1 protein affects the phosphorylation of MAPK1 protein] (PMID 36682417)
- Minocycline affects the reaction [GPX1 protein affects the phosphorylation of MAPK3 protein] (PMID 36682417)
- Minocycline inhibits the reaction [Trinitrobenzenesulfonic Acid results in increased expression of IFNG mRNA] (PMID 19285099)
- Minocycline promotes the reaction [Lipopolysaccharides results in increased expression of IL10 mRNA] (PMID 22024136)
- Minocycline inhibits the reaction [Cisplatin results in increased expression of IL1B mRNA] (PMID 37769865)
- Minocycline inhibits the reaction [Dextran Sulfate results in increased expression of IL1B mRNA] (PMID 19285099)
- Minocycline inhibits the reaction [Lipopolysaccharides results in increased expression of IL1B mRNA] (PMID 22024136)
- Minocycline inhibits the reaction [Morphine results in increased expression of IL1B protein] (PMID 37394652)
- Minocycline inhibits the reaction [Paraquat results in increased expression of IL1B protein] (PMID 38189626)
- Minocycline inhibits the reaction [Rotenone results in increased expression of IL1B mRNA] (PMID 33402167)
- Minocycline inhibits the reaction [T-2 Toxin results in increased expression of IL1B mRNA] (PMID 36775139, 39147216)
- Minocycline inhibits the reaction [Dextran Sulfate results in increased expression of IL6 mRNA] (PMID 19285099)
- Minocycline inhibits the reaction [Dietary Fats results in increased expression of IL6 protein] (PMID 21719015)
- Minocycline inhibits the reaction [lead acetate results in increased secretion of IL6 protein] (PMID 24530660)
- Minocycline inhibits the reaction [Methamphetamine results in increased secretion of IL6 protein] (PMID 32916201)
- Minocycline inhibits the reaction [Morphine results in increased expression of IL6 protein] (PMID 37394652)
- Minocycline inhibits the reaction [Paraquat results in increased expression of IL6 protein] (PMID 38189626)
- Minocycline inhibits the reaction [[sodium arsenite results in increased abundance of Arsenic] which results in increased secretion of IL6 protein] (PMID 35351628)
- Minocycline inhibits the reaction [T-2 Toxin results in increased expression of IL6 mRNA] (PMID 36775139, 39147216)
- Minocycline inhibits the reaction [Paraquat results in increased expression of ITGAM protein] (PMID 38189626)
- Minocycline inhibits the reaction [Paraquat results in increased phosphorylation of ITGAM protein] (PMID 38189626)
- Minocycline inhibits the reaction [T-2 Toxin results in increased expression of ITGAM protein] (PMID 36775139, 39147216)
- Minocycline inhibits the reaction [Dextran Sulfate results in increased expression of MMP13 mRNA] (PMID 19285099)
- Minocycline inhibits the reaction [Dextran Sulfate results in increased expression of MMP2 mRNA] (PMID 19285099)
- Minocycline inhibits the reaction [Dextran Sulfate results in increased expression of MMP2 protein] (PMID 19285099)
- Minocycline inhibits the reaction [Dextran Sulfate results in increased expression of MMP3 mRNA] (PMID 19285099)
- Minocycline inhibits the reaction [Dextran Sulfate results in increased expression of MMP9 mRNA] (PMID 19285099)
- Minocycline inhibits the reaction [Dextran Sulfate results in increased expression of MMP9 protein] (PMID 19285099)
- Minocycline inhibits the reaction [Paraquat affects the localization of NCF1 protein] (PMID 38189626)
- Minocycline inhibits the reaction [Morphine results in increased expression of NLRP3 protein] (PMID 37394652)
- Minocycline inhibits the reaction [Dextran Sulfate results in increased expression of NOS2 mRNA] (PMID 19285099)
- Minocycline inhibits the reaction [Dextran Sulfate results in increased expression of NOS2 protein] (PMID 19285099)
- Minocycline inhibits the reaction [Morphine results in increased expression of NOS2 protein] (PMID 37394652)
- Minocycline inhibits the reaction [Paraquat results in increased expression of NOS2 protein] (PMID 38189626)
- Minocycline inhibits the reaction [Rotenone results in increased expression of NOS2 mRNA] (PMID 33402167)
- Minocycline inhibits the reaction [Trinitrobenzenesulfonic Acid results in increased expression of NOS2 mRNA] (PMID 19285099)
- Minocycline inhibits the reaction [Paraquat results in increased expression of PDK1 protein] (PMID 38189626)
- Minocycline inhibits the reaction [Paraquat results in increased expression of PIK3CB protein] (PMID 38189626)
- Minocycline inhibits the reaction [1-Methyl-4-phenyl-1,2,3,6-tetrahydropyridine results in decreased expression of PRDX2 protein] (PMID 23562983)
- Minocycline inhibits the reaction [1-Methyl-4-phenyl-1,2,3,6-tetrahydropyridine results in decreased expression of PRDX3 protein] (PMID 23562983)
- Minocycline inhibits the reaction [[Maneb co-treated with Paraquat] results in decreased expression of PRDX3 protein] (PMID 23562983)
- Minocycline inhibits the reaction [PRKN gene mutant form results in increased susceptibility to Rotenone] (PMID 16573651)
- Minocycline inhibits the reaction [Cisplatin results in increased expression of PTGS2 mRNA] (PMID 37769865)
- Minocycline inhibits the reaction [Morphine results in increased expression of PTGS2 protein] (PMID 37394652)
- Minocycline inhibits the reaction [T-2 Toxin results in increased expression of PTGS2 mRNA] (PMID 36775139)
- Minocycline inhibits the reaction [T-2 Toxin results in increased expression of PTGS2 protein] (PMID 36775139)
- Minocycline inhibits the reaction [Morphine results in increased expression of PYCARD protein] (PMID 37394652)
- Minocycline inhibits the reaction [Paraquat results in decreased expression of RBFOX3 protein] (PMID 38189626)
- Minocycline inhibits the reaction [Rotenone results in decreased expression of RBFOX3 protein] (PMID 33402167)
- Minocycline inhibits the reaction [Methamphetamine results in decreased expression of SLC6A3 protein] (PMID 16839653)
- Minocycline inhibits the reaction [Paraquat results in decreased expression of SLC6A3 protein] (PMID 38189626)
- Minocycline inhibits the reaction [[Maneb co-treated with Paraquat] results in decreased expression of SOD2 protein] (PMID 23562983)
- Minocycline inhibits the reaction [[Maneb co-treated with Paraquat] results in decreased expression of STMN1 protein] (PMID 23562983)
- Minocycline inhibits the reaction [Paraquat results in decreased expression of TH protein] (PMID 38189626)
- Minocycline inhibits the reaction [Cisplatin results in increased expression of TNF mRNA] (PMID 37769865)
- Minocycline inhibits the reaction [Dextran Sulfate results in increased expression of TNF mRNA] (PMID 19285099)
- Minocycline inhibits the reaction [Dietary Fats results in increased expression of TNF protein] (PMID 21719015)
- Minocycline inhibits the reaction [lead acetate results in increased secretion of TNF protein] (PMID 24530660)
- Minocycline inhibits the reaction [Methamphetamine results in increased secretion of TNF protein] (PMID 32916201)
- Minocycline inhibits the reaction [Morphine results in increased expression of TNF protein] (PMID 37394652)
- Minocycline inhibits the reaction [Paraquat results in increased expression of TNF protein] (PMID 38189626)
- Minocycline inhibits the reaction [Rotenone results in increased expression of TNF mRNA] (PMID 33402167)
- Minocycline inhibits the reaction [[sodium arsenite results in increased abundance of Arsenic] which results in increased secretion of TNF protein] (PMID 35351628)
- Minocycline inhibits the reaction [T-2 Toxin results in increased expression of TNF mRNA] (PMID 36775139, 39147216)
- Minocycline inhibits the reaction [Trinitrobenzenesulfonic Acid results in increased expression of TNF mRNA] (PMID 19285099)
- Minocycline inhibits the reaction [[sodium arsenite results in increased abundance of Arsenic] which results in increased expression of TREM2 mRNA] (PMID 35351628)
- Minocycline inhibits the reaction [[Maneb co-treated with Paraquat] results in increased expression of TUBA1A protein] (PMID 23562983)

Effects on cell and tissue processes:
- Minocycline inhibits the reaction [Kainic Acid results in increased apoptotic DNA fragmentation] (PMID 16469440)
- Minocycline inhibits the reaction [Kainic Acid results in increased apoptotic process] (PMID 16469440)
- Minocycline results in decreased apoptotic process, in Olfactory Receptor Neurons (PMID 15564845)
- Minocycline results in decreased apoptotic process, in Photoreceptor Cells, Vertebrate, Cell Line (PMID 17898303)
- Minocycline results in decreased apoptotic process, in Brain, Neurons (PMID 17942809)
- Minocycline results in decreased apoptotic process, in Mammary Glands, Animal, Surgical Flaps (PMID 20648419)
- Minocycline results in increased autophagy, in Nervous System (PMID 21079420)
- Minocycline inhibits the reaction [1-Methyl-4-phenyl-1,2,3,6-tetrahydropyridine results in increased cell activation], in Substantia Nigra, Microglia (PMID 23562983)
- Minocycline inhibits the reaction [[Maneb co-treated with Paraquat] results in increased cell activation], in Substantia Nigra, Microglia (PMID 23562983)
- Minocycline inhibits the reaction [[9-cis-retinal results in increased cellular response to high light intensity] which results in increased cell death], in Photoreceptor Cells, Cell Line (PMID 24519941)
- Minocycline results in decreased cell population proliferation, in Muscle, Smooth, Vascular, Cells, Cultured (PMID 21719015)
- Minocycline inhibits the reaction [[Maneb co-treated with Paraquat] results in decreased dopamine biosynthetic process], in Corpus Striatum (PMID 23562983)
- Minocycline inhibits the reaction [Paraquat affects exploration behavior] (PMID 38189626)
- Minocycline inhibits the reaction [Cisplatin results in increased inflammatory response], in Hypothalamus (PMID 37769865)
- Minocycline inhibits the reaction [[Cisplatin results in increased inflammatory response] which results in increased expression of IL1B mRNA], in Hypothalamus (PMID 37769865)
- Minocycline inhibits the reaction [[Cisplatin results in increased inflammatory response] which results in increased expression of PTGS2 mRNA], in Hypothalamus (PMID 37769865)
- Minocycline inhibits the reaction [[Cisplatin results in increased inflammatory response] which results in increased expression of TNF mRNA], in Hypothalamus (PMID 37769865)
- Minocycline inhibits the reaction [[Morphine results in increased expression of IL1B protein] which results in increased inflammatory response], in Microglia, Cell Line, Transformed (PMID 37394652)
- Minocycline inhibits the reaction [[Morphine results in increased expression of IL6 protein] which results in increased inflammatory response], in Microglia, Cell Line, Transformed (PMID 37394652)
- Minocycline inhibits the reaction [[Morphine results in increased expression of TNF protein] which results in increased inflammatory response], in Microglia, Cell Line, Transformed (PMID 37394652)
- Minocycline inhibits the reaction [Rotenone results in decreased learning], in Brain (PMID 33402167)
- Minocycline inhibits the reaction [[sodium arsenite results in increased abundance of Arsenic] which results in decreased learning] (PMID 35351628)
- Minocycline inhibits the reaction [T-2 Toxin results in decreased learning or memory], in Brain (PMID 36775139)
- Minocycline inhibits the reaction [Paraquat affects locomotion involved in locomotory behavior] (PMID 38189626)
- Minocycline inhibits the reaction [T-2 Toxin affects locomotory exploration behavior] (PMID 39147216)
- Minocycline affects memory (PMID 36682417)
- Minocycline affects the reaction [GPX1 protein affects memory] (PMID 36682417)
- Minocycline inhibits the reaction [[sodium arsenite results in increased abundance of Arsenic] which results in decreased memory] (PMID 35351628)
- Minocycline inhibits the reaction [[Morphine results in increased expression of AIF1 protein] which results in increased microglial cell activation], in Microglia, Cell Line, Transformed (PMID 37394652)
- Minocycline inhibits the reaction [[Paraquat results in increased microglial cell activation] which results in increased expression of AIF1 protein], in Substantia Nigra (PMID 38189626)
- Minocycline inhibits the reaction [[Paraquat results in increased microglial cell activation] which results in increased expression of AIF1 protein], in Corpus Striatum (PMID 38189626)
- Minocycline inhibits the reaction [[Maneb co-treated with Paraquat] results in decreased NADH dehydrogenase (ubiquinone) activity], in Brain, Mitochondria (PMID 23562983)
- Minocycline inhibits the reaction [Rotenone results in increased negative regulation of glutathione biosynthetic process], in Brain, Hippocampus, Cerebral Cortex (PMID 33402167)
- Minocycline inhibits the reaction [3-Pyridinecarboxylic acid, 1,4-dihydro-2,6-dimethyl-5-nitro-4-(2-(trifluoromethyl)phenyl)-, Methyl ester results in increased neuron death], in CA1 Region, Hippocampal, Pyramidal Cells (PMID 37308051)
- Minocycline inhibits the reaction [Paraquat results in increased neuron death], in Brain, Dopaminergic Neurons (PMID 38189626)
- Minocycline inhibits the reaction [[[sodium arsenite results in increased abundance of Arsenic] which affects nitric oxide metabolic process] which results in increased secretion of Nitric Oxide], in Brain, Microglia (PMID 35351628)
- Minocycline affects the reaction [[sodium arsenite results in increased abundance of Arsenic] which results in increased phagocytosis, engulfment], in Brain, Microglia (PMID 35351628)
- Minocycline inhibits the reaction [Rotenone results in increased positive regulation of apoptotic process], in Brain, Hippocampus, Cerebral Cortex, Neurons (PMID 33402167)
- Minocycline inhibits the reaction [Rotenone results in increased positive regulation of lipid catabolic process], in Brain, Hippocampus, Cerebral Cortex (PMID 33402167)
- Minocycline inhibits the reaction [Particulate Matter results in increased positive regulation of microglial cell activation], in Microglia, Cells, Cultured (PMID 27543421)
- Minocycline inhibits the reaction [[Particulate Matter results in increased positive regulation of microglial cell activation] which results in increased positive regulation of neuron death], in Cerebellar Cortex, Neurons, Cells, Cultured (PMID 27543421)
- Minocycline inhibits the reaction [Rotenone results in increased positive regulation of microglial cell activation], in Brain, Hippocampus, Cerebral Cortex (PMID 33402167)
- Minocycline inhibits the reaction [T-2 Toxin results in increased positive regulation of microglial cell activation], in Brain (PMID 36775139)
- Minocycline inhibits the reaction [Vehicle Emissions results in increased positive regulation of microglial cell activation], in Microglia, Cells, Cultured (PMID 27543421)
- Minocycline inhibits the reaction [[Vehicle Emissions results in increased positive regulation of microglial cell activation] which results in increased positive regulation of neuron death], in Cerebellar Cortex, Neurons, Cells, Cultured (PMID 27543421)
- Minocycline inhibits the reaction [Dietary Fats results in increased protein poly-ADP-ribosylation], in Muscle, Smooth, Vascular (PMID 21719015)
- Minocycline inhibits the reaction [[[sodium arsenite results in increased abundance of Arsenic] which affects reactive oxygen species metabolic process] which results in increased abundance of Reactive Oxygen Species], in Brain, Microglia (PMID 35351628)
- Minocycline inhibits the reaction [T-2 Toxin affects swimming behavior] (PMID 39147216)
- Minocycline inhibits the reaction [Dietary Fats results in increased vascular associated smooth muscle cell proliferation], in Muscle, Smooth, Vascular (PMID 21719015)
